A logical model

- Insulin-like growth factor 1: symbol IGF1_e; levels 0-1; fixed. Insulin-like growth factor I, external stimulus.  An entity that is functionally related to insulin, but is known to be more growth-promoting.   Type: Stimuli  Genecard aliases: IGF, MGF, IGF1A, IBP1
- Insulin-like growth factor 1 receptor: symbol IGF1R; levels 0-1. Insulin-like growth factor 1 receptor. Binds IGF-1 with high affinity. The activated IGF1R is involved in cell growth and survival control.  Ligand binding activates the receptor kinase, leading to receptor autophosphorylation, and tyrosines phosphorylation of multiple substrates, that function as signaling adapter proteins including, the insulin-receptor substrates (IRS1/2), Shc and 14-3-3 proteins. Phosphorylation of IRSs proteins lead to the activation of two main signaling pathways: the PI3K-AKT/PKB pathway and the Ras-MAPK pathway.   Type: Receptor  Genecard aliases: JTK13, CDD221, IGFR,
- Hepatocyte growth factor: symbol HGF; levels 0-1. Hepatocyte growth factor.   Acts as a growth factor for a broad spectrum of tissues and cell types.  Type: M2  Genecard aliases: DFNB97, HGFR, RCCP2, MET, AUTS9, DA11
- Tumor necrosis factor alpha: symbol TNFa_e; levels 0-1; fixed. Tumor necrosis factor alpha, external stimuli.  It is mainly secreted by macrophages and can induce cell death of certain tumor cell lines [1].  Type: Stimuli  Genecard aliases: TNF, TNFSF2, DIF, APC1 Protein, Cachectin, TNLG1F
- Tumor necrosis factor receptor: symbol TNFR; levels 0-1. Tumor necrosis factor receptor.  Receptor for TNFa, collectively refers to the two receptors TNFRSF1A/TNFR1 and  TNFRSF1B/TNFBR.  Type: Receptor
- TNF receptor-associated factor 2: symbol TRAF2; levels 0-1. TNF receptor-associated factor 2.  Regulates activation of NF-kappa-B and JNK. Is crucial in the regulations of cell survival and apoptosis.  Type: M1  Genecard aliases: TRAP3, RNF117, TRAP
- Mitogen-activated protein kinase kinase kinase 7 with a postranslational modification at K63: symbol TAK1K63; levels 0-1. Mitogen-activated protein kinase kinase kinase 7 with a postranslational modification (ubiquitination) at K63.  It has been proposed that K63-linked ubiquitination or close proximity-dependent transphosphorylation may be responsible for TAK1 activation [2].  Type: M1  Genecard aliases: MAP3K7, MEKK7, TAK1, TGF1A,  CSCF, FMD2, M3K7
- SMAD heterotrimeric complex: symbol SMADhtc; levels 0-1. SMAD heterotrimeric complex, more precisely called the SMAD2/3/4 protein complex [1].  Type: M2
- Mitogen-activated kinase 7: symbol TAK1K158; levels 0-1. Mitogen-activated protein kinase kinase kinase 7 with a postranslational ubiquitination at K158.   Entity is commonly referred to as Mitogen-activated kinase kinase 7 [2].   Type: M2  Genecard aliases: MAP3K7, MEKK7, TAK1, TGF1A,  CSCF, FMD2, M3K7
- Mothers against decapentaplegic homolog 7: symbol SMAD7; levels 0-1. Mothers against decapentaplegic homolog 7.  Is an antagonist of signaling by TGFb-1 superfamily members.  Type: M2  Genecard aliases: MADH7, MADH8, HSMAD7, CRCS3
- Mothers against decapentaplegic homolog 6: symbol SMAD6; levels 0-1. Mothers against decapentaplegic homolog 6. SMAD6 is known to be inhibitory, and thus negatively regulates signaling downstream of it.   Type: M2  Genecard aliases: MADH6, MADH7, HSMAD6, AOVD2
- Myeloid differentiation primary response 88: symbol MyD88; levels 0-1. Myeloid differentiation primary response 88; an adapter protein of IL-1R and TLR4.  Type: M1 & M2  Genecard aliases: MYD88D, IMD68, WM1
- E3 ubiquitin-protein ligase pellino homolog 1: symbol Pell1; levels 0-1. E3 ubiquitin-protein ligase pellino homolog 1.  Catalyzes the covalent attachment of ubiquitin moieties onto substrate proteins.   Type: M1  Genecard aliases: Peli1, EC 2.3.2.27, PRISM
- Prostaglandin E2 receptor EP4 subtype: symbol EP2R; levels 0-1. Prostaglandin E2 receptor EP4 subtype (PTGER2).  Receptor for prostaglandin E2 (PGE2). The activity of this receptor is mediated by G(s) proteins that stimulate adenylate cyclase.

Logical rules
- Interferon gamma receptor: level 1 if IFNg; otherwise 0
   inputs: Interferon gamma (activates)
- Purinergic P2 receptor: level 1 if IFNg; otherwise 0
   inputs: Interferon gamma (activates)
- Granulocyte-macrophage colony-stimulating factor receptor subunit alpha: level 1 if GMCSF; otherwise 0
   inputs: Granulocyte-macrophage colony-stimulating factor (activates)
- Interleukin-6 receptor: level 1 if IL6_e and not SOCS3; otherwise 0
   inputs: Suppressor of cytokine signaling 3 (inhibits), Interleukin 6 (activates)
- Interleukine 1 beta receptor: level 1 if IL1b_e; otherwise 0
   inputs: Interleukin-1 beta (IL1b_e) (activates)
- Toll-like receptor 4: level 1 if LPS; otherwise 0
   inputs: Lipopolysaccharide (activates)
- Fc receptor: level 1 if IC and LPS; otherwise 0
   inputs: Lipopolysaccharide (activates), Immune complexes (activates)
- Interleukin-4 receptor subunit alpha: level 1 if IL4 or IL13 or IL6R; otherwise 0
   inputs: Interleukin-6 receptor (activates), Interleukin-4 (activates), Interleukin-13 (activates)
- Interleukin-10 receptor: level 1 if IL10_e; otherwise 0
   inputs: Interleukin-10 (IL10_e) (activates)
- Prostaglandin E2 receptor EP4 subtype (EP4R): level 1 if PGE2_e; otherwise 0
   inputs: Prostaglandin E2 (activates)
- Signal transducer and activator of transcription 5: level 1 if (not IFNgR and CSF2RA) or IFNgR; otherwise 0
   inputs: Granulocyte-macrophage colony-stimulating factor receptor subunit alpha (activates), Interferon gamma receptor (activates)
- Signal transducer and activator of transcription 1: level 1 if (IL6R or IFNgR or IRF5) and not (SOCS1 or STAT3 or PPARG or STAT6); otherwise 0
   inputs: Interleukin-6 receptor (activates), Signal transducer and activator of transcription 6 (inhibits), Peroxisome proliferator-activated receptor gamma (inhibits), Suppressor of cytokine signaling 1 (inhibits), Signal transducer and activator of transcription 3 (inhibits), Interferon gamma receptor (activates), Interferon regulatory factor 5 (activates)
- Interferon regulatory factor 5: level 1 if (STAT5 or IFNgR or IRF3) and not IRF4; otherwise 0
   inputs: Interferon regulatory factor 3 (activates), Interferon gamma receptor (activates), Interferon regulatory factor 4 (inhibits), Signal transducer and activator of transcription 5 (activates)
- Interferon regulatory factor 3: level 1 if TBK1 or Pell1; otherwise 0
   inputs: TANK-binding kinase 1 (activates), E3 ubiquitin-protein ligase pellino homolog 1 (activates)
- Interferon beta: level 1 if IRF3; otherwise 0
   inputs: Interferon regulatory factor 3 (activates)
- Nuclear factor NF-kappa-B: level 1 if (TGFR or Pell1 or RelA) and not (PPARG or KLF4 or STAT6 or EP4R or cMET); otherwise 0
   inputs: Receptor tyrosine kinase (inhibits), Transcription factor p65 (activates), Signal transducer and activator of transcription 6 (inhibits), Peroxisome proliferator-activated receptor gamma (inhibits), Transforming growth factor receptor (activates), Prostaglandin E2 receptor EP4 subtype (EP4R) (inhibits), Krueppel-like factor 4 (inhibits), E3 ubiquitin-protein ligase pellino homolog 1 (activates)
- Transcription factor p65: level 1 if (TAK1K63 and not SOCS1) or (TAK1K63 and (SOCS3 or IRF5) and not SOCS1); otherwise 0
   inputs: Suppressor of cytokine signaling 1 (inhibits), Suppressor of cytokine signaling 3 (activates), Interferon regulatory factor 5 (activates), Tumor necrosis factor alpha (TNFa) (activates), Mitogen-activated protein kinase kinase kinase 7 with a postranslational modification at K63 (activates), TNF receptor-associated factor 6 (activates)
- Interleukin-1 alpha: level 1 if NFkB and IRF5; otherwise 0
   inputs: Nuclear factor NF-kappa-B (activates), Interferon regulatory factor 5 (activates)
- Interferon alpha: level 1 if IRF5 and IRF3; otherwise 0
   inputs: Interferon regulatory factor 3 (activates), Interferon regulatory factor 5 (activates)
- Inducible nitric oxide synthase: level 1 if STAT1 and NFkB and not (PPARG and cMET); otherwise 0
   inputs: Receptor tyrosine kinase (inhibits), SNAIL (inhibits), Nuclear factor NF-kappa-B (activates), Peroxisome proliferator-activated receptor gamma (inhibits), Signal transducer and activator of transcription 1 (activates)
- Interleukin-1 beta (IL1b): otherwise 0
   inputs: Nuclear factor NF-kappa-B (activates), Interferon regulatory factor 5 (activates), Signal transducer and activator of transcription 1 (activates)
- Tumor necrosis factor alpha (TNFa): level 1 if (IRF5 or NFkB or ERK) and not (SNAIL and cMET); otherwise 0
   inputs: Receptor tyrosine kinase (inhibits), SNAIL (inhibits), Nuclear factor NF-kappa-B (activates), Extracellular signal-regulated kinase (activates), Interferon regulatory factor 5 (activates)
- Interleukin-12: level 1 if (NFkB or STAT1 or IRF5 or p38) and not (ERK or SNAIL); otherwise 0
   inputs: SNAIL (inhibits), Nuclear factor NF-kappa-B (activates), Extracellular signal-regulated kinase (inhibits), Interferon regulatory factor 5 (activates), Mitogen-activated protein kinase 11 (activates), Signal transducer and activator of transcription 1 (activates)
- C-C motif chemokine 4: level 1 if NFkB; otherwise 0
   inputs: Nuclear factor NF-kappa-B (activates)
- C-C motif chemokine 2: level 1 if STAT1 or NFkB; otherwise 0
   inputs: Nuclear factor NF-kappa-B (activates), Signal transducer and activator of transcription 1 (activates)
- T-lymphocyte activation antigen: level 1 if NFkB; otherwise 0
   inputs: SNAIL (inhibits), Nuclear factor NF-kappa-B (activates)
- C-C chemokine receptor type 7: level 1 if NFkB; otherwise 0
   inputs: Nuclear factor NF-kappa-B (activates)
- TANK-binding kinase 1: level 1 if TLR4; otherwise 0
   inputs: Toll-like receptor 4 (activates)
- TNF receptor-associated factor 6: level 1 if (MyD88 or CSF2RA or TGFR) and not (FCGR and SOCS3); otherwise 0
   inputs: Granulocyte-macrophage colony-stimulating factor receptor subunit alpha (activates), Transforming growth factor receptor (activates), Suppressor of cytokine signaling 3 (inhibits), Fc receptor (inhibits), Myeloid differentiation primary response 88 (activates)
- c-Jun N-terminal kinase: level 1 if TRAF6 or TNFR or TAK1K63 or TAK1K158; otherwise 0
   inputs: Tumor necrosis factor receptor (activates), Mitogen-activated kinase 7 (activates), Mitogen-activated protein kinase kinase kinase 7 with a postranslational modification at K63 (activates), TNF receptor-associated factor 6 (activates)
- Mitogen-activated protein kinase 11: level 1 if TRAF6 or EP4R or TNFR or TAK1K63 or TAK1K158; otherwise 0
   inputs: Tumor necrosis factor receptor (activates), Mitogen-activated kinase 7 (activates), Prostaglandin E2 receptor EP4 subtype (EP4R) (activates), Mitogen-activated protein kinase kinase kinase 7 with a postranslational modification at K63 (activates), TNF receptor-associated factor 6 (activates)
- MAP kinase-interacting serine/threonine-protein kinase 1: level 1 if ERK or p38; otherwise 0
   inputs: Extracellular signal-regulated kinase (activates), Mitogen-activated protein kinase 11 (activates)
- Suppressor of cytokine signaling 3: level 1 if (not NFkB and not STAT6 and STAT3) or (NFkB and not STAT6); otherwise 0
   inputs: Signal transducer and activator of transcription 6 (inhibits), Nuclear factor NF-kappa-B (activates), Signal transducer and activator of transcription 3 (activates)
- AP-1 complex: level 1 if p38 and not PPARG; otherwise 0
   inputs: Peroxisome proliferator-activated receptor gamma (inhibits), Mitogen-activated protein kinase 11 (activates)
- Interleukin-6: level 1 if (AP1 or NFkB) and not cMET; otherwise 0
   inputs: Receptor tyrosine kinase (inhibits), AP-1 complex (activates), Nuclear factor NF-kappa-B (activates)
- Interleukin-1 receptor antagonist protein: level 1 if p38 or STAT3; otherwise 0
   inputs: Signal transducer and activator of transcription 3 (activates), Mitogen-activated protein kinase 11 (activates)
- Extracellular signal-regulated kinase: level 1 if (FCGR or TLR4 or TNFR or cMET or PI3K or TAK1K158) and not (p38 or EP4R); otherwise 0
   inputs: Receptor tyrosine kinase (activates), Phosphatidylinositol 3-kinase (activates), Toll-like receptor 4 (activates), Tumor necrosis factor receptor (activates), Mitogen-activated kinase 7 (activates), Prostaglandin E2 receptor EP4 subtype (EP4R) (inhibits), Fc receptor (activates), Mitogen-activated protein kinase 11 (inhibits)
- Peroxisome proliferator-activated receptor gamma: level 1 if STAT6 and KLF4; otherwise 0
   inputs: Signal transducer and activator of transcription 6 (activates), Krueppel-like factor 4 (activates)
- Lysine-specific demethylase 6B: level 1 if STAT6 or CSF2RA; otherwise 0
   inputs: Signal transducer and activator of transcription 6 (activates), Granulocyte-macrophage colony-stimulating factor receptor subunit alpha (activates)
- Signal transducer and activator of transcription 6: level 1 if IL4RA or EP4R; otherwise 0
   inputs: Interleukin-4 receptor subunit alpha (activates), Prostaglandin E2 receptor EP4 subtype (EP4R) (activates)
- Suppressor of cytokine signaling 1: level 1 if STAT6; otherwise 0
   inputs: Signal transducer and activator of transcription 6 (activates)
- Krueppel-like factor 4: level 1 if STAT6; otherwise 0
   inputs: Signal transducer and activator of transcription 6 (activates)
- Interferon regulatory factor 4: level 1 if (JMJD3 and STAT6) or IGF1R; otherwise 0
   inputs: Signal transducer and activator of transcription 6 (activates), Insulin-like growth factor 1 receptor (activates), Lysine-specific demethylase 6B (activates)
- Transcription factor Maf: level 1 if STAT6; otherwise 0
   inputs: Signal transducer and activator of transcription 6 (activates)
- Arginase-1: level 1 if STAT6 and KLF4; otherwise 0
   inputs: Phosphatidylinositol 3-kinase (activates), Signal transducer and activator of transcription 6 (activates), Krueppel-like factor 4 (activates)
- Cell surface glycoprotein CD200 receptor 1: level 1 if STAT6; otherwise 0
   inputs: Signal transducer and activator of transcription 6 (activates)
- C-C motif chemokine 18: level 1 if STAT6 and not STAT1; otherwise 0
   inputs: Signal transducer and activator of transcription 6 (activates), Signal transducer and activator of transcription 1 (inhibits)
- C-C motif chemokine 17: level 1 if IRF4 or IGF1R; otherwise 0
   inputs: Interferon regulatory factor 4 (activates), Insulin-like growth factor 1 receptor (activates)
- C-C motif chemokine 22: level 1 if IRF4 or IGF1R; otherwise 0
   inputs: Interferon regulatory factor 4 (activates), Insulin-like growth factor 1 receptor (activates)
- Macrophage mannose receptor 1 MRC1: level 1 if (KLF4 and STAT3) or KLF4; otherwise 0
   inputs: Signal transducer and activator of transcription 3 (activates), Krueppel-like factor 4 (activates)
- Interleukin-10 (IL10): level 1 if (STAT3 or cMaf or ERK or PPARG or AP1 or cMET) and not IRF5; otherwise 0
   inputs: Receptor tyrosine kinase (activates), AP-1 complex (activates), SNAIL (activates), Extracellular signal-regulated kinase (activates), Peroxisome proliferator-activated receptor gamma (activates), Signal transducer and activator of transcription 3 (activates), Interferon regulatory factor 5 (inhibits), Transcription factor Maf (activates)
- Signal transducer and activator of transcription 3: level 1 if (IGF1R or PI3K or IL10R or EP4R or IL6R) and not (SOCS1 or STAT5); otherwise 0
   inputs: Phosphatidylinositol 3-kinase (activates), Interleukin-6 receptor (activates), Interleukin-10 receptor (activates), Suppressor of cytokine signaling 1 (inhibits), Prostaglandin E2 receptor EP4 subtype (EP4R) (activates), Insulin-like growth factor 1 receptor (activates), Signal transducer and activator of transcription 5 (inhibits)
- Transforming growth factor beta-1 proprotein: level 1 if STAT3 or cMET or IGF1R; otherwise 0
   inputs: Receptor tyrosine kinase (activates), Signal transducer and activator of transcription 3 (activates), Insulin-like growth factor 1 receptor (activates)
- Scavenger receptor cysteine-rich type 1 protein M130: level 1 if STAT3; otherwise 0
   inputs: Signal transducer and activator of transcription 3 (activates)
- Cytosolic phospholipase A2: level 1 if (not NFkB and not JNK and not p38 and not MNK1 and ERK and Ca2) or (not NFkB and not JNK and not p38 and MNK1 and Ca2) or (not NFkB and not JNK and p38 and Ca2) or (not NFkB and JNK and Ca2) or (NFkB and Ca2); otherwise 0
   inputs: c-Jun N-terminal kinase (activates), Nuclear factor NF-kappa-B (activates), Extracellular signal-regulated kinase (activates), MAP kinase-interacting serine/threonine-protein kinase 1 (activates), Calcium (2+) (activates), Mitogen-activated protein kinase 11 (activates)
- Protaglandin E2: level 1 if COX2 and cPLA2a; otherwise 0
   inputs: Cytosolic phospholipase A2 (activates), Cytochrome c oxidase subunit 2 (activates)
- Cytochrome c oxidase subunit 2: level 1 if (AP1 or ERK or cPLA2a) and NFkB and not PPARG; otherwise 0
   inputs: AP-1 complex (activates), Nuclear factor NF-kappa-B (activates), Extracellular signal-regulated kinase (activates), Peroxisome proliferator-activated receptor gamma (inhibits), Cytosolic phospholipase A2 (activates)
- Calcium (2+): level 1 if P2R; otherwise 0
   inputs: Purinergic P2 receptor (activates)
- Receptor tyrosine kinase: level 1 if HGF_e; otherwise 0
   inputs: Hepatocyte growth factor (HGF_e) (activates)
- Phosphatidylinositol 3-kinase: level 1 if cMET or TGFR or IGF1R or VEGFR or EP2R or EP4R; otherwise 0
   inputs: Receptor tyrosine kinase (activates), Prostaglandin E2 receptor EP4 subtype (EP2R) (activates), Transforming growth factor receptor (activates), Prostaglandin E2 receptor EP4 subtype (EP4R) (activates), Insulin-like growth factor 1 receptor (activates), Vascular endothelial growth factor receptor (activates)
- Transforming growth factor receptor: level 1 if TGFb_e; otherwise 0
   inputs: Transforming growth factor beta-1 (activates)
- SNAIL: level 1 if PI3K; otherwise 0
   inputs: Phosphatidylinositol 3-kinase (activates)
- Vascular endothelial growth factor receptor: level 1 if VEGF_e; otherwise 0
   inputs: Vascular endothelial growth factor (VEGF_e) (activates)
- Programmed cell death 1 ligand 1: level 1 if VEGFR; otherwise 0
   inputs: Vascular endothelial growth factor receptor (activates)
- Vascular endothelial growth factor (VEGF): level 1 if STAT3; otherwise 0
   inputs: Signal transducer and activator of transcription 3 (activates)
- Insulin-like growth factor 1 (IGF1): level 1 if IL4RA; otherwise 0
   inputs: Interleukin-4 receptor subunit alpha (activates)
- Insulin-like growth factor 1 receptor: level 1 if IGF1_e; otherwise 0
   inputs: Insulin-like growth factor 1 (IGF1_e) (activates)
- Hepatocyte growth factor (HGF): level 1 if EP2R; otherwise 0
   inputs: Prostaglandin E2 receptor EP4 subtype (EP2R) (activates)
- Tumor necrosis factor receptor: level 1 if TNFa_e; otherwise 0
   inputs: Tumor necrosis factor alpha (TNFa_e) (activates)
- TNF receptor-associated factor 2: level 1 if TNFR; otherwise 0
   inputs: Tumor necrosis factor receptor (activates), Mothers against decapentaplegic homolog 7 (inhibits)
- Mitogen-activated protein kinase kinase kinase 7 with a postranslational modification at K63: level 1 if TRAF2 or TRAF6 or Pell1; otherwise 0
   inputs: TNF receptor-associated factor 2 (activates), TNF receptor-associated factor 6 (activates), E3 ubiquitin-protein ligase pellino homolog 1 (activates)
- SMAD heterotrimeric complex: level 1 if TGFR; otherwise 0
   inputs: Transforming growth factor receptor (activates)
- Mitogen-activated kinase 7: level 1 if TGFR; otherwise 0
   inputs: Transforming growth factor receptor (activates)
- Mothers against decapentaplegic homolog 7: level 1 if SMADhtc; otherwise 0
   inputs: SMAD heterotrimeric complex (activates)
- Mothers against decapentaplegic homolog 6: level 1 if SMADhtc and not ERK; otherwise 0
   inputs: Extracellular signal-regulated kinase (inhibits), SMAD heterotrimeric complex (activates)
- Myeloid differentiation primary response 88: level 1 if (IL1R or TLR4) and not SMAD6; otherwise 0
   inputs: Mothers against decapentaplegic homolog 6 (inhibits), Toll-like receptor 4 (activates), Interleukine 1 beta receptor (activates)
- E3 ubiquitin-protein ligase pellino homolog 1: level 1 if TBK1 and (not SMAD6 or not SMAD7); otherwise 0
   inputs: Mothers against decapentaplegic homolog 6 (inhibits), TANK-binding kinase 1 (activates), Mothers against decapentaplegic homolog 7 (inhibits)
- Prostaglandin E2 receptor EP4 subtype (EP2R): level 1 if PGE2_e; otherwise 0
   inputs: Prostaglandin E2 (activates)

This is MacPol_2 (GINsim logical model, repository Karinaovedal/Master-thesis).



Tumor necrosis factor alpha, external stimuli. (part 2 of 2)